# Octodrine (USAN/INN)
KEGG drug D05228

Properties:
Formula: C8H19N
Exact mass: 129.1518
Mol weight: 129.24

Efficacy:
Anesthetic (local), Vasoconstrictor, Adrenergic receptor agonist

Targets:
ADRA1
ADRA2
ADRB

Pathways of the targets:
Neuroactive ligand-receptor interaction (hsa04080)
Adrenergic signaling in cardiomyocytes (hsa04261)
Vascular smooth muscle contraction (hsa04270)

Classification:
Target-based classification of drugs > G Protein-coupled receptors > Rhodopsin family > Adrenaline > ADRA1
Target-based classification of drugs > G Protein-coupled receptors > Rhodopsin family > Adrenaline > ADRA2
Target-based classification of drugs > G Protein-coupled receptors > Rhodopsin family > Adrenaline > ADRB

Cross-references:
CAS: 543-82-8
PubChem: 47206947
LigandBox: D05228
J-GLOBAL: J6.405J
